Caption: The PEX5-mediated peroxisomal protein import pathway. There are five major stages in this protein sorting pathway (numbered 0–4). Substages (a and b) are mostly of conceptual nature. The different stages have been characterized with a PEX5-centered in vitro system, applying several strategies that block (⊗) the pathway at different steps. Stage 0, cytosolic cargo-free PEX5. Stage 1, cytosolic PEX5·cargo protein complex. Stage 2, PEX5 embedded in the peroxisomal DTM. Stage 3, DTM-embedded monoubiquitinated PEX5. Stage 4, cytosolic monoubiquitinated PEX5. Insertion of PEX5 into the DTM is cargo protein-dependent. Monoubiquitination of stage 2 PEX5 yielding stage 3 PEX5 requires activated ubiquitin. Activation of ubiquitin by the ubiquitin-activating enzyme (E1) is an ATP-dependent process; E2 indicates ubiquitin carrier protein. Note that this activation, which involves the synthesis of the acyl phosphate AMP-ubiquitin anhydride and the release of pyrophosphate, can also be achieved with ATPγS (a sulfur atom at a non-bridge position of the γ-phosphate of ATP does not affect the reaction ()). The ubiquitin analogue GST·Ub is also used efficiently by the ubiquitin-conjugating cascade acting on PEX5. However, this stage 3 species is no longer a substrate for the receptor export module (REM), presumably because of the bulkiness of GST·Ub. Apyrase hydrolyzes ATP and thus blocks PEX5 both at stage 2 and stage 3b levels. Note that if apyrase is added to the in vitro assays before PEX5 (or ΔC1PEX5L), the receptor will not proceed to stage 3a. Stage 4 PEX5 is deubiquitinated, yielding stage 0 PEX5 in a process that probably involves deubiquitinating enzymes (DUBs) and GSH. The step at which cargo proteins are translocated across the peroxisomal membrane (black squares with a question mark) is the topic of this work. Mammalian PEX7 is not represented in the model because it is presently unknown whether it is retained at the DTM together with PEX5L or translocated across the peroxisomal membrane together with the cargo protein, as proposed for the yeast protein ().
Paper: Mapping the Cargo Protein Membrane Translocation Step into the PEX5 Cycling Pathway. Inês S. Alencastre, et al. J Biol Chem. 2009 Oct 2;284(40):27243-27251. PMC2785652, F1
Pathway figure: The PEX5-mediated peroxisomal protein import pathway
